trans-lycopene biosynthesis II (oxygenic phototrophs and green sulfur bacteria)

Organisms with evidence: Arabidopsis thaliana, Zea mays, Capsicum annuum, Lactuca sativa romaine, Solanum tuberosum, Zea mays
Source: PlantCyc 17.0

Reactions in order:
1. 2 geranylgeranyl pyrophosphate => prephytoene pyrophosphate + pyrophosphate (EC 2.5.1.32; 2.5.1.32-RXN)
   enzyme: prephytoene synthase [Arabidopsis thaliana], encoded by PSY (AT5G17230); evidence: PMID 8016277, 9351247, 12805607. Note: Phytoene synthase (PSY) catalyzes the committed step to carotenoids. The enzyme converts all-trans-geranyl-geranyl diphosphate, produced by the upstream methylerythritol phosphate pathway and geranylgeranyl pyrophosphate synthase, to 15-cis-phytoene. A cDNA encoding phytoene synthase (PSY) was isolated from Arabidopsis thaliana based on the PSY1 cDNA of tomato. Phytoene synthase catalyzes the dimerization of two molecules of geranylgeranyl pyrophosphate to phytoene. The PSY gene was overexpressed in Arabidopsis seedlings resulting in a significant increase of one the phytoene successor intermediate β-carotene. It has been demonstrated in phytochrome mutants of Arabidopsis thaliana that the expression of PSY is under the control of phytochrome.
   enzyme: prephytoene diphosphate synthase [Zea mays], encoded by PSY1 (GRMZM2G300348); evidence: PMID 12354969, 8722797, 15793573. Note: The PSY1 gene of maize (originally named Y1 for the phenotype of yellow endosperm) was the first carotenoid biosynthetic gene isolated from a monocotyledonous plant, although its exact function was not known at the time. The gene was subsequently sequenced and found to encode phytoene synthase. The cDNA was later stably transformed, along with several homologous genes from other organisms, into inherently carotenogenic maize callus, and the performance of the various PSY genes was estimated in terms of both the absolute amounts of carotenoid produced and in the proportion of highly colored calli. The Maize gene was found to be the most efficacious, with a high carotenoid content, and was thus chosen to be used in the construction of an improved Golden Rice strain (β-carotene-producing rice).
   enzyme: prephytoene diphosphate synthase [Narcissus pseudonarcissus], encoded by PSY; located in thylakoid membrane; evidence: PMID 8953242, 8653112, 9288918, 10634784. Note: A cDNA encoding phytoene synthase was cloned from a Narcissus pseudonarcissus flower cDNA library, and the corresponding protein was overexpressed in insect cells using the baculovirus lipofection system. The protein contains an N-terminal transit peptide, and a version in which that sequence has been removed had a much higher activity than the full-length enzyme. The shortened form bound quantitatively to lipid bilayers, and required galactolipids for catalytic activity. Antibodies raised against the recombinant enzyme revealed the presence of two distinct forms of the protein in the cells - a membrane-bound active form and a soluble inactive form, present in the chromoplast stroma. The soluble form forms a protein complex that also conrtains a 70-kDa heat-shock-protein (Hsp70) protein. The soluble form can associate with protein-free liposomal membranes made from chromoplast lipids, and upon addition of FAD becomes active. Once activated, FAD is not required for continuing activity. In a different study the cDNA was cloned and used for in vitro transcription and translation. The recombinant protein was imported into isolated pea chloroplasts, resulting in its truncation by 3kD, and its localization was studied. It was shown that upon import the protein binds specifically to thylakoid membranes. It has been suggested that phytoene synthase form a complex with phytoene desaturase in the stroma prior to binding to the membranes. In a later study, the gene was cloned into rice, as part of engineering an β-carotene synthetic pathway into the rice endosperm (the resulting strain known as Golden Rice).
   enzyme: phytoene synthase [Chlamydomonas reinhardtii], encoded by g1866.t1
2. prephytoene pyrophosphate => 15-cis-phytoene + pyrophosphate (EC 2.5.1.32; RXNARA-8002)
   enzyme: phytoene synthase [Arabidopsis thaliana], encoded by PSY (AT5G17230); evidence: PMID 8016277, 9351247, 12805607. Note: Phytoene synthase (PSY) catalyzes the committed step to carotenoids. The enzyme converts all-trans-geranyl-geranyl diphosphate, produced by the upstream methylerythritol phosphate pathway and geranylgeranyl pyrophosphate synthase, to 15-cis-phytoene. A cDNA encoding phytoene synthase (PSY) was isolated from Arabidopsis thaliana based on the PSY1 cDNA of tomato. Phytoene synthase catalyzes the dimerization of two molecules of geranylgeranyl pyrophosphate to phytoene. The PSY gene was overexpressed in Arabidopsis seedlings resulting in a significant increase of one the phytoene successor intermediate β-carotene. It has been demonstrated in phytochrome mutants of Arabidopsis thaliana that the expression of PSY is under the control of phytochrome.
   enzyme: phytoene synthase [Zea mays], encoded by PSY1 (GRMZM2G300348); evidence: PMID 12354969, 8722797, 15793573. Note: The PSY1 gene of maize (originally named Y1 for the phenotype of yellow endosperm) was the first carotenoid biosynthetic gene isolated from a monocotyledonous plant, although its exact function was not known at the time. The gene was subsequently sequenced and found to encode phytoene synthase. The cDNA was later stably transformed, along with several homologous genes from other organisms, into inherently carotenogenic maize callus, and the performance of the various PSY genes was estimated in terms of both the absolute amounts of carotenoid produced and in the proportion of highly colored calli. The Maize gene was found to be the most efficacious, with a high carotenoid content, and was thus chosen to be used in the construction of an improved Golden Rice strain (β-carotene-producing rice).
   enzyme: phytoene synthase [Narcissus pseudonarcissus], encoded by PSY; located in thylakoid membrane; evidence: PMID 8953242, 8653112, 9288918, 10634784. Note: A cDNA encoding phytoene synthase was cloned from a Narcissus pseudonarcissus flower cDNA library, and the corresponding protein was overexpressed in insect cells using the baculovirus lipofection system. The protein contains an N-terminal transit peptide, and a version in which that sequence has been removed had a much higher activity than the full-length enzyme. The shortened form bound quantitatively to lipid bilayers, and required galactolipids for catalytic activity. Antibodies raised against the recombinant enzyme revealed the presence of two distinct forms of the protein in the cells - a membrane-bound active form and a soluble inactive form, present in the chromoplast stroma. The soluble form forms a protein complex that also conrtains a 70-kDa heat-shock-protein (Hsp70) protein. The soluble form can associate with protein-free liposomal membranes made from chromoplast lipids, and upon addition of FAD becomes active. Once activated, FAD is not required for continuing activity. In a different study the cDNA was cloned and used for in vitro transcription and translation. The recombinant protein was imported into isolated pea chloroplasts, resulting in its truncation by 3kD, and its localization was studied. It was shown that upon import the protein binds specifically to thylakoid membranes. It has been suggested that phytoene synthase form a complex with phytoene desaturase in the stroma prior to binding to the membranes. In a later study, the gene was cloned into rice, as part of engineering an β-carotene synthetic pathway into the rice endosperm (the resulting strain known as Golden Rice).
   enzyme: phytoene synthase [Chlamydomonas reinhardtii], encoded by g1866.t1
3. 15-cis-phytoene + a plastoquinone => 15,9'-di-cis-phytofluene + a plastoquinol (RXN-12243)
   enzyme: 15-cis-phytoene desaturase [Arabidopsis thaliana], gene not recorded; evidence: PMID 9914519. Note: The enzyme phytoene desaturase (PYD) from Arabidopsis thaliana was expressed in E. coli and its function demonstrated.
4. 15,9'-di-cis-phytofluene + a plastoquinone => 9,15,9'-tri-cis-ζ-carotene + a plastoquinol (RXN-12244)
   enzyme: 15,9'-di-cis-phytofluene desaturase [Arabidopsis thaliana], gene not recorded; evidence: PMID 9914519. Note: The enzyme phytoene desaturase (PYD) from Arabidopsis thaliana was expressed in E. coli and its function demonstrated.
5. 9,15,9'-tri-cis-ζ-carotene <=> 9,9'-di-cis-ζ-carotene (EC 5.2.1.12; RXN-11354; spontaneous)
   enzyme: ζ-carotene isomerase [Arabidopsis thaliana], encoded by Z-ISO (AT1G10830); evidence: PMID 20335404, 26075523. Note: The reaction catalyzed by this ζ-carotene isomerase is one of four redox reactions that are coupled to an electron transport chain and convert the colorless 15-cis-phytoene to the red-colored all-trans-lycopene. While this reaction can be catalyzed by light, it is also catalyzed enzymatically, as all-trans-lycopene biosynthesis can occur in the dark. The Z-ISO gene has been identified by analyzing mutants that accumulated 9,15,9'-tri-cis-ζ-carotene in the dark. Sequence comparison for 12 candidate genes pointed to only one mutated gene, At1g10830. Transcript levels were induced by light and reduced by night extension. The highest transcript levels were detected in leaf. The protein is localized in the chloroplast. To demonstrate the function of the gene, an E. coli complementation platform was utilized. Using this system, it was demonstrated that 9,15,9'-tri-cis-ζ-carotene was converted to 9,9'-di-cis-ζ-carotene only in the presence of the gene. Similar sequences were found in higher and lower plants, algae, diatoms, and cyanobacteria. The function of the maize homolog was directly demonstrated by an in vitro activity assay with purified recombinant protein. The isomerase activity was controlled by redox state. The maize enzyme was functional only in its reduced form, and was shown to be a heme-containing enzyme.
   enzyme: 15-cis-ζ-carotene isomerase [Zea mays], encoded by Z-ISO; located in chloroplast membrane; evidence: PMID 17434985, 20335404, 26075523. Note: The Z-ISO enzyme of maize catalyzes an important isomerization in the trans-lycopene biosynthetic process. The substrate of Z-ISO, 9,15,9'-tri-cis-ζ-carotene was first determined due to its accumulation in the dark-grown tissues of the y9 Z-ISO deficient mutant. Because the isomerization of 9,15,9'-tri-cis-ζ-carotene can be stimulated by light, the mutant phenotype of y9 is much less noticeable under light-grown conditions. The gene encoding Z-ISO was later cloned following the identification of its ortholog, Z-ISO, in Arabidopsis thaliana. When expressed in dark-grown E.coli, this enzyme can catalyze the formation of 9,9'-di-cis-ζ-carotene. The function was further demonstrated by an in vitro activity assay with purified recombinant protein. The isomerase activity was controlled by redox state. The enzyme was functional only in its reduced form. It was shown that the enzyme was a heme-containing enzyme. This enzyme is located at the chloroplast membranes. Higher levels of ZmZ-ISO transcript are detected in etiolated maize leaves and roots than in the embryo or endosperm 20 days post-pollination.
6. 9,9'-di-cis-ζ-carotene + an electron-transfer quinone => 7,9,9'-cis-neurosporene + an electron-transfer quinol (RXN-11356)
   enzyme: enzyme [Capsicum annuum], encoded by CA08g10750; evidence: PMID 15503129
   enzyme: 9,9'-di-cis-ζ-carotene desaturase [Zea mays], encoded by ZDS; evidence: PMID 14504297. Note: ZDS does not catalyze the desaturation of phytoene when expressed in E.coli indicating that it only carries out the two desaturations that occur later in the trans-lycopene biosynthesis pathway. This enzyme is predicted to be transported into plastids and to have a molecular mass of about 56 kDa following transit peptide cleavage.
   enzyme: 9,9'-di-cis-ζ-carotene desaturase [Arabidopsis thaliana], gene not recorded; evidence: PMID 9914519. Note: In light ζ-Carotene meets the stereospecific requirements of ζ-carotene desaturase and pro-lycopene is formed. The enzyme has been recombinantly expressed and purified in E. coli and its function demonstrated.
7. 7,9,9'-cis-neurosporene + an electron-transfer quinone => prolycopene + an electron-transfer quinol (RXN-11357)
   enzyme: enzyme [Capsicum annuum], encoded by CA08g10750; evidence: PMID 15503129
   enzyme: 7,9,9'-cis-neurosporene desaturase [Zea mays], encoded by ZDS; evidence: PMID 14504297. Note: ZDS does not catalyze the desaturation of phytoene when expressed in E.coli indicating that it only carries out the two desaturations that occur later in the trans-lycopene biosynthesis pathway. This enzyme is predicted to be transported into plastids and to have a molecular mass of about 56 kDa following transit peptide cleavage.
   enzyme: 7,9,9'-cis-neurosporene desaturase [Arabidopsis thaliana], gene not recorded; evidence: PMID 9914519. Note: In light ζ-Carotene meets the stereospecific requirements of ζ-carotene desaturase and pro-lycopene is formed. The enzyme has been recombinantly expressed and purified in E. coli and its function demonstrated.
8. prolycopene => all-trans-lycopene (EC 5.2.1.13; RXN-8042)
   enzyme: prolycopene isomerase [Arabidopsis thaliana], encoded by CRTISO (AT1G06820); evidence: PMID 11884677. Note: Mutants affected in the Arabidopsis thaliana CRTISO gene accumulate acyclic, poly-cis-carotene precursors: prolycopene, 7,9,9'-cis-neurosporene and a mix of ζ-carotene isomers. The accumulation of these compounds leads to a distinctive orange-yellow coloration of the cotyledons, in constrast with the yellow coloration of those of wild type. The accumulation of cis-carotenes rapidly disappears upon exposure to light. The protein responsible for this mutant phenotype was identified as a carotenoid isomerase. Its activity was confirmed by heterologous expression in E. coli: extracts of mutant, dark-grown Arabidopsis mutants were co-incubated with recombinant CRTISO-expressing E. coli extracts; the mixture was shown to consistently contain an increase in all-trans-lycopene, neurosporene and all-trans-ζ-carotene.
   enzyme: carotenoid isomerase [Chlamydomonas reinhardtii], encoded by CRTISO (CHLREDRAFT_196597). Note: Carotenoid isomerase (carotene isomerase), putative chloroplast precursor; (crtH) (CIS) This most likely corresponds to Cre16.g651923.t1.1.
   enzyme: prolycopene isomerase [Solanum lycopersicum], encoded by CRTISO; activated by NADH, NADPH, succinate; evidence: PMID 15557094, 11884678. Note: The fruits of the tomato mutant tangerine are orange and accumulate prolycopene instead of all-trans-lycopene, which is normally synthesized in wild type fruits. This mutation therefore indicated the involvement of the gene (CRTISO) in carotenoid isomerization from their cis to their trans form. The ripe fruits of the tangerine mutant contains a mixture of cis-carotenes: 30-50% of prolycopene, approximately 2% of |CPD-7519|, 6% to 11% of 7,9,9'-cis-neurosporene, 20% to 30% of |CPD-7526|, some 9,15,9'-tri-cis-ζ-carotene, and approximately 8% to 10% 9-cis-phytofluene. Escherichia coli strain expressing the recombinant tomato CRTISO gene showed substantial cis-to-trans carotene isomerization with a decrease in prolycopene content, concomittent with di-cis- and trans-lycopene content. In addition, direct incubation of 7,9,9'-cis-neurosporene with the enzymatic extract from Escherichia coli indicated that this compound can serve as a direct substrate for CRTISO, and leading, most probably, to the production of 9'-cis-neurosporene, though the exact chemical structure of this compound was not conserved. The activity of the recombinant protein was increased by addition of NADH, NADPH or succinate. This result and the study of various inhibitors led to the suggestion that the presence of a reduced component of the electron transfer chain is required for the isomerization activity of CRTISO.

Genes (7): PSY, PSY1, g1866.t1, Z-ISO, CA08g10750, ZDS, CRTISO

Identifier: PWY-6475
Pathway class: Lycopene Biosynthesis
Part of: superpathway of carotenoid biosynthesis in plants
Expected taxonomic range: Cyanobacteriota; Rhodophyta; Chlorophyta; Viridiplantae
References: PMID 18948076, 20335404, 15557094, 17434985

Summary:
General Background all-trans-lycopene is a bright red carotenoid pigment and phytochemical found in many photosynthetic organisms. Its name is derived from the name of the tomato plant, Solanum lycopersicum, in which it is found in large amounts. all-trans-lycopene is an important intermediate in the biosynthesis of many carotenoids, which are responsible for pigmentation, photosynthesis, and photo-protection in plants, algae, and other photosynthetic organisms. About This Pathway The first committed step of carotenoid biosynthesis is that of the formation of 15-cis-phytoene from all-trans-geranyl-geranyl diphosphate. This conversion is in fact a two-step reaction catalyzed by the enzyme phytoene synthase. Bacteria and plants differ in their conversion of 15-cis-phytoene to all-trans-lycopene. This pathway describes the pathway found in plant and cyanobacteria, while the bacterial pathway is described in trans-lycopene biosynthesis I (bacteria). The first committed step of carotenoid biosynthesis is that of the formation of 15-cis-phytoene from all-trans-geranyl-geranyl diphosphate. This conversion is in fact a two-step reaction catalyzed by the enzyme phytoene synthase. In plants 15-cis-phytoene then undergoes a series of four desaturation reactions leading to the formation of all-trans-lycopene via 9,15,9'-tri-cis-ζ-carotene, 9,9'-di-cis-ζ-carotene and prolycopene. To catalyze this transofrmation, plants and cyanobacteria require two phylogenetically related desaturases and two isomerases, encoded by PDS, Z-ISO, ZDS and CRTISO. The first desaturase, phytoene desaturase (PDS), removes two hydrogens and introduces trans double bonds at 11 and 11', along with a cis bond at the 9 and 9' double bond positions, producing 9,15,9'-tri-cis-ζ-carotene which is isomerized at the 15-cis double bond to 9,9'-di-cis-ζ-carotene by ζ-carotene isomerase (Z-ISO). The downstream steps in the pathway are still under investigation. In one proposed route for all-trans-lycopene formation, the second desaturase, ζ-carotene desaturase (ZDS), removes two hydrogens and introduces cis double bonds at the 7 and 7' positions, leading to formation of conjugated cis double bonds at 7,9 and 7', 9'. Finally, the second isomerase, carotene isomerase (CRTISO), isomerizes the cis double bonds at 7,9 and 7', 9', producing all-trans-lycopene [PMID 18948076, 20335404]. The accumulation of prolycopene in tangerine tomato mutants [PMID 15557094], as well as the biochemical activities tested for CRTISO and ZDS support the existence of this branch of the pathway [PMID 18948076, 15557094]. However, in vitro enzymatic assays reveal that carotene isomerase (CRTISO) can also act directly on 7,9,9'-cis-neurosporene indicating that an isomerization of this intermediate might precede the second desaturation. If this is the case, then the following reaction from 9'-cis-neurosporene to 7',9'-cis-lycopene would be expected to be catalyzed by a ZDS enzyme. The final proposed step in this pathway has not been experimentally verified but researchers hypothesize that CRTISO would catalyze this alternate reaction that leads to the production of all-trans-lycopene [PMID 15557094]. Additional assays revealed that plants use oxidized plastoquinones as electron acceptors in the desaturation sequence. Further research will be required to determine whether different plant species use one or more of these alternative routes for producing all-trans-lycopene in vivo.
